Organism: Escherichia coli O45:K1 (strain S88 / ExPEC)

Sub-pathway: L-serine from 3-phospho-D-glycerate
Step 2 of 3: Phosphoserine aminotransferase, gene serC (ECS88_0935), UniProt B7MHL6, EC 2.6.1.52
  O-phospho-L-serine + 2-oxoglutarate = 3-phosphooxypyruvate + L-glutamate [RHEA:14329]
  4-(phosphooxy)-L-threonine + 2-oxoglutarate = (R)-3-hydroxy-2-oxo-4-phosphooxybutanoate + L-glutamate [RHEA:16573]
  Cofactors: pyridoxal 5'-phosphate
  Location: Cytoplasm
  Evidence for the pathway: by sequence model

Pathway: L-serine biosynthesis (amino-acid biosynthesis) in Escherichia coli O45:K1 (strain S88 / ExPEC).
